Reaction catalysed:
- thymidine + phosphate = 2-deoxy-alpha-D-ribose 1-phosphate + thymine
Rhea reactions: thymidine + phosphate = 2-deoxy-alpha-D-ribose 1-phosphate + thymine (RHEA:16037)
Pathways recorded on its proteins:
- Pyrimidine metabolism; dTMP biosynthesis via salvage pathway; dTMP from thymine (103)
- Metabolic intermediate biosynthesis; 5-phospho-alpha-D-ribose 1-diphosphate biosynthesis; 5-phospho-alpha-D-ribose 1-diphosphate from D-ribose 5-phosphate (route II) (5)

Swiss-Prot proteins (143 in 140 organisms):
- Acidovorax sp. (strain JS42): Ajs_1507 (A1W631), Ajs_2690 (A1W9B0)
- Aeromonas hydrophila subsp. hydrophila (strain ATCC 7966 / DSM 30187 / BCRC 13018 / CCUG 14551 / JCM 1027 / KCTC 2358 / NCIMB 9240 / NCTC 8049): deoA (A0KPE3)
- Aeromonas salmonicida (strain A449): deoA (A4SRU3)
- Agrobacterium fabrum (strain C58 / ATCC 33970) (Agrobacterium tumefaciens (strain C58)): deoA (Q8UJ08)
- Albidiferax ferrireducens (strain ATCC BAA-621 / DSM 15236 / T118) (Rhodoferax ferrireducens): Rfer_2241 (Q21W90)
- Aliivibrio fischeri (strain ATCC 700601 / ES114) (Vibrio fischeri): deoA (Q5E7J6)
- Aliivibrio fischeri (strain MJ11) (Vibrio fischeri): deoA (B5FA99)
- Aliivibrio salmonicida (strain LFI1238) (Vibrio salmonicida (strain LFI1238)): deoA (B6ENG4)
- Azorhizobium caulinodans (strain ATCC 43989 / DSM 5975 / JCM 20966 / LMG 6465 / NBRC 14845 / NCIMB 13405 / ORS 571): phnN (A8IA58)
- Bradyrhizobium diazoefficiens (strain JCM 10833 / BCRC 13528 / IAM 13628 / NBRC 14792 / USDA 110): bll3117 (Q89QK7)
- Bradyrhizobium sp. (strain BTAi1 / ATCC BAA-1182): BBta_3062 (A5EG87)
- Bradyrhizobium sp. (strain ORS 278): BRADO2724 (A4YRL1)
- Burkholderia cenocepacia (strain ATCC BAA-245 / DSM 16553 / LMG 16656 / NCTC 13227 / J2315 / CF5610) (Burkholderia cepacia (strain J2315)): deoA (B4EPB7)
- Burkholderia cenocepacia (strain HI2424): deoA (A0KCQ9)
- Burkholderia lata (strain ATCC 17760 / DSM 23089 / LMG 22485 / NCIMB 9086 / R18194 / 383): deoA (Q39PA6)
- Burkholderia mallei (strain ATCC 23344): deoA (Q62EC5)
- Burkholderia mallei (strain NCTC 10247): deoA (A3MAQ6)
- Burkholderia mallei (strain SAVP1): deoA (A1UY21)
- Burkholderia orbicola (strain AU 1054): deoA (Q1BV59)
- Burkholderia orbicola (strain MC0-3): deoA (B1KC83)
- Burkholderia pseudomallei (strain 1106a): deoA (A3P8N2)
- Burkholderia pseudomallei (strain 668): deoA (A3NN77)
- Burkholderia pseudomallei (strain K96243): deoA (Q63IV6)
- Chelativorans sp. (strain BNC1): Meso_3880 (Q11BH8)
- Chromobacterium violaceum (strain ATCC 12472 / DSM 30191 / JCM 1249 / CCUG 213 / NBRC 12614 / NCIMB 9131 / NCTC 9757 / MK): deoA (Q7NRT0)
- Colwellia psychrerythraea (strain 34H / ATCC BAA-681) (Vibrio psychroerythus): deoA (Q483R6)
- Cronobacter sakazakii (strain ATCC BAA-894) (Enterobacter sakazakii): deoA (A7MGA9)
- Cupriavidus necator (strain ATCC 17699 / DSM 428 / KCTC 22496 / NCIMB 10442 / H16 / Stanier 337) (Ralstonia eutropha): phnN (Q0K3R9), H16_A2012 (Q0KA59)
- Cupriavidus pinatubonensis (strain JMP 134 / LMG 1197) (Cupriavidus necator (strain JMP 134)): phnN (Q46UT0), Reut_B4704 (Q46S32)
- Cupriavidus taiwanensis (strain DSM 17343 / BCRC 17206 / CCUG 44338 / CIP 107171 / LMG 19424 / R1) (Ralstonia taiwanensis (strain LMG 19424)): phnN (B2AIF3)
- Enterobacter sp. (strain 638): deoA (A4W699)
- Erwinia tasmaniensis (strain DSM 17950 / CFBP 7177 / CIP 109463 / NCPPB 4357 / Et1/99): deoA (B2VH51)
- Escherichia coli (strain 55989 / EAEC): deoA (B7LEM8)
- Escherichia coli (strain ATCC 8739 / DSM 1576 / NBRC 3972 / NCIMB 8545 / WDCM 00012 / Crooks): deoA (B1IS37)
- Escherichia coli (strain K12 / DH10B): deoA (B1XFJ2)
- Escherichia coli (strain K12): deoA (P07650)
- Escherichia coli (strain SE11): deoA (B6I6M9)
- Escherichia coli (strain SMS-3-5 / SECEC): deoA (B1LEI7)
- Escherichia coli O127:H6 (strain E2348/69 / EPEC): deoA (B7UR10)
- Escherichia coli O139:H28 (strain E24377A / ETEC): deoA (A7ZVS5)
- Escherichia coli O157:H7: deoA (Q8XB35)
- Escherichia coli O157:H7 (strain EC4115 / EHEC): deoA (B5Z4R4)
- Escherichia coli O17:K52:H18 (strain UMN026 / ExPEC): deoA (B7NH50)
- Escherichia coli O45:K1 (strain S88 / ExPEC): deoA (B7MNI9)
- Escherichia coli O6:H1 (strain CFT073 / ATCC 700928 / UPEC): deoA (Q8FA52)
- Escherichia coli O7:K1 (strain IAI39 / ExPEC): deoA (B7NW62)
- Escherichia coli O8 (strain IAI1): deoA (B7LXU4)
- Escherichia coli O81 (strain ED1a): deoA (B7MTC8)
- Escherichia coli O9:H4 (strain HS): deoA (A8A8B1)
- Escherichia fergusonii (strain ATCC 35469 / DSM 13698 / CCUG 18766 / IAM 14443 / JCM 21226 / LMG 7866 / NBRC 102419 / NCTC 12128 / CDC 0568-73): deoA (B7LNS2)
- Hahella chejuensis (strain KCTC 2396): HCH_01516 (Q2SLV0)
- Homo sapiens (Human): TYMP (P19971)
- Idiomarina loihiensis (strain ATCC BAA-735 / DSM 15497 / L2-TR): deoA (Q5QXT8)
- Klebsiella pneumoniae subsp. pneumoniae (strain ATCC 700721 / MGH 78578): deoA (A6THZ7)
- Klebsiella variicola (strain 342) (Klebsiella pneumoniae): deoA (B5Y276)
- Lacticaseibacillus rhamnosus (Lactobacillus rhamnosus): deoA (P19663)
- Legionella pneumophila: Q8RNP4
- Legionella pneumophila (strain Corby): LPC_2257 (A5IFN1)
- Legionella pneumophila (strain Paris): lpp2359 (Q5X2M8)
- Legionella pneumophila subsp. pneumophila (strain Philadelphia 1 / ATCC 33152 / DSM 7513): lpg1022 (Q5ZWR3)
- Maricaulis maris (strain MCS10) (Caulobacter maris): Mmar10_0191 (Q0ATA0)
- Mesorhizobium japonicum (strain LMG 29417 / CECT 9101 / MAFF 303099) (Mesorhizobium loti (strain MAFF 303099)): deoA (Q98GV5)
- Metamycoplasma hominis (Mycoplasma hominis): deoA (P43050)
- Methylococcus capsulatus (strain ATCC 33009 / NCIMB 11132 / Bath): MCA1717 (Q607P2)
- Mus musculus (Mouse): Tymp (Q99N42)
- Mycobacterium tuberculosis (strain ATCC 25618 / H37Rv): deoA (P9WFS1)
- Mycobacterium tuberculosis (strain CDC 1551 / Oshkosh): deoA (P9WFS0)
- Mycoplasmoides genitalium (strain ATCC 33530 / DSM 19775 / NCTC 10195 / G37) (Mycoplasma genitalium): deoA (P47297)
- Mycoplasmoides pirum (Mycoplasma pirum): deoA (P47717)
- Mycoplasmoides pneumoniae (strain ATCC 29342 / M129 / Subtype 1) (Mycoplasma pneumoniae): deoA (P75052)
- Nitrobacter hamburgensis (strain DSM 10229 / NCIMB 13809 / X14): Nham_1900 (Q1QM39)
- Parvibaculum lavamentivorans (strain DS-1 / DSM 13023 / NCIMB 13966): Plav_3461 (A7HYS8)
- Pectobacterium atrosepticum (strain SCRI 1043 / ATCC BAA-672) (Erwinia carotovora subsp. atroseptica): deoA (Q6D991)
- Photobacterium profundum (strain SS9): deoA (Q6LUH3)
- Polaromonas sp. (strain JS666 / ATCC BAA-500): Bpro_1194 (Q12E97)
- Proteus mirabilis (strain HI4320): deoA (B4EWA3)
- Psychromonas ingrahamii (strain DSM 17664 / CCUG 51855 / 37): deoA (A1SYK5)
- Ralstonia nicotianae (strain ATCC BAA-1114 / GMI1000) (Ralstonia solanacearum): RSc0204 (Q8Y2X7)
- Rattus norvegicus (Rat): Tymp (Q5FVR2)
- Rhizobium meliloti (strain 1021) (Ensifer meliloti) (Sinorhizobium meliloti): deoA (Q92T50)
- Rhodopseudomonas palustris (strain ATCC BAA-98 / CGA009): RPA4147 (Q6N2A3)
- Rhodopseudomonas palustris (strain BisA53): RPE_4149 (Q07J10)
- Rhodopseudomonas palustris (strain BisB18): RPC_4089 (Q20Z21)
- Rhodopseudomonas palustris (strain BisB5): RPD_1443 (Q13B59)
- Rhodopseudomonas palustris (strain TIE-1): Rpal_4625 (B3QKL9)
- Roseobacter denitrificans (strain ATCC 33942 / OCh 114) (Erythrobacter sp. (strain OCh 114)) (Roseobacter denitrificans): phnN (Q16A32)
- Salmonella agona (strain SL483): deoA (B5F525)
- Salmonella arizonae (strain ATCC BAA-731 / CDC346-86 / RSK2980): deoA (A9MRA6)
- Salmonella choleraesuis (strain SC-B67): deoA (Q57G40)
- Salmonella dublin (strain CT_02021853): deoA (B5FTC6)
- Salmonella enteritidis PT4 (strain P125109): deoA (B5R2J7)
- Salmonella gallinarum (strain 287/91 / NCTC 13346): deoA (B5R9V0)
- Salmonella heidelberg (strain SL476): deoA (B4TH00)
- Salmonella newport (strain SL254): deoA (B4T4H1)
- Salmonella paratyphi A (strain AKU_12601): deoA (B5BAJ8)
- Salmonella paratyphi A (strain ATCC 9150 / SARB42): deoA (Q5PK22)
- Salmonella schwarzengrund (strain CVM19633): deoA (B4TU42)
- Salmonella typhi: deoA (Q8XF46)
- Salmonella typhimurium (strain LT2 / SGSC1412 / ATCC 700720): deoA (Q7CP66)
- Serratia proteamaculans (strain 568): deoA (A8G9H7)
- Shewanella amazonensis (strain ATCC BAA-1098 / SB2B): deoA (A1S475)
- Shewanella baltica (strain OS155 / ATCC BAA-1091): deoA (A3D7J3)
- Shewanella baltica (strain OS185): deoA (A6WRB7)
- Shewanella baltica (strain OS195): deoA (A9KZ79)
- Shewanella baltica (strain OS223): deoA (B8E6P5)
- Shewanella denitrificans (strain OS217 / ATCC BAA-1090 / DSM 15013): deoA (Q12QG2)
- Shewanella frigidimarina (strain NCIMB 400): deoA (Q086F9)
- Shewanella halifaxensis (strain HAW-EB4): deoA (B0TQ90)
- Shewanella loihica (strain ATCC BAA-1088 / PV-4): deoA (A3QGT2)
- Shewanella oneidensis (strain ATCC 700550 / JCM 31522 / CIP 106686 / LMG 19005 / NCIMB 14063 / MR-1): deoA (Q8EHK3)
- Shewanella pealeana (strain ATCC 700345 / ANG-SQ1): deoA (A8H727)
- Shewanella piezotolerans (strain WP3 / JCM 13877): deoA (B8CKI5)
- Shewanella putrefaciens (strain CN-32 / ATCC BAA-453): deoA (A4Y9A7)
- Shewanella sediminis (strain HAW-EB3): deoA (A8FYQ8)
- Shewanella sp. (strain ANA-3): deoA (A0KU08)
- Shewanella sp. (strain MR-4): deoA (Q0HLE9)
- Shewanella sp. (strain MR-7): deoA (Q0HXQ3)
- Shewanella sp. (strain W3-18-1): deoA (A1RH88)
- Shewanella woodyi (strain ATCC 51908 / MS32): deoA (B1KRP7)
- Shigella boydii serotype 18 (strain CDC 3083-94 / BS512): deoA (B2TZR5)
- Shigella boydii serotype 4 (strain Sb227): deoA (Q31SV7)
- Shigella dysenteriae serotype 1 (strain Sd197): deoA (Q327L4)
- Shigella flexneri: deoA (Q83P01)
- Shigella flexneri serotype 5b (strain 8401): deoA (Q0SX29)
- Shigella sonnei (strain Ss046): deoA (Q3YU11)
- Sinorhizobium fredii (strain NBRC 101917 / NGR234): deoA (C3MBH0)
- Sinorhizobium medicae (strain WSM419) (Ensifer medicae): deoA (A6UET3)
- Sodalis glossinidius (strain morsitans): deoA (Q2NW05)
- Sphingopyxis alaskensis (strain DSM 13593 / LMG 18877 / RB2256) (Sphingomonas alaskensis): Sala_2473 (Q1GQ92)
- Stutzerimonas stutzeri (strain A1501) (Pseudomonas stutzeri): PST_0860 (A4VHV6)
- Tolumonas auensis (strain DSM 9187 / NBRC 110442 / TA 4): Tola_2482 (C4LAA1)
- Vibrio cholerae serotype O1 (strain ATCC 39315 / El Tor Inaba N16961): deoA (Q9KPL8)
- Vibrio parahaemolyticus serotype O3:K6 (strain RIMD 2210633): deoA (Q87M23)
- Vibrio vulnificus (strain CMCP6): deoA (Q8DBT1)
- Vibrio vulnificus (strain YJ016): deoA (Q7MI39)
- Yersinia enterocolitica serotype O:8 / biotype 1B (strain NCTC 13174 / 8081): deoA (A1JJ98)
- Yersinia pestis: deoA (Q74PY8)
- Yersinia pseudotuberculosis serotype I (strain IP32953): deoA (Q66EV9)
- Yersinia pseudotuberculosis serotype O:1b (strain IP 31758): deoA (A7FMH4)
- Yersinia pseudotuberculosis serotype O:3 (strain YPIII): deoA (B1JL36)

This is EC 2.4.2.4, thymidine phosphorylase.
Other names: pyrimidine phosphorylase
Class: Transferases (EC 2.-.-.-) > Glycosyltransferases (EC 2.4.-.-) > Pentosyltransferases (EC 2.4.2.-)
Comments:
- In some tissues also catalyzes deoxyribosyltransferase reactions of the type catalyzed by EC 2.4.2.6.
- Formerly EC 2.4.2.23.
